mapkap1 (ZFIN:ZDB-GENE-041111-178)
Organism: Danio rerio
Type: Gene Ontology causal activity model

Annotated activities:
- mapkap1 acts causally upstream of or within cell migration involved in mesendoderm migration [mutant phenotype: PMID 25710382]
- mapkap1 acts causally upstream of or within regulation of cell projection assembly [mutant phenotype: PMID 25710382]